Data on one enzyme class from the literature (BRENDA)
Reaction: 1,2-dihydrovomilenine + NADP+ = Vomilenine + NADPH + H+

Natural substrates and products:
- 1,2-dihydrovomilenine + NADP+ -> vomilenine + NADPH + H+; Rauvolfia serpentina [Gao 2006]
- vomilenine + NADPH -> 2-beta-(R)-1,2-dihydrovomilenine + NADP+ (enzyme catalyzes a late step in the biosynthesis of the monoterpenoid indole alkaloid ajmaline); Rauvolfia serpentina [von Schuhmann 2002]

Substrates and products:
- vomilenine + NADPH -> 2-beta-(R)-1,2-dihydrovomilenine + NADP+ (product: non-natural 2alpha-(S)-1,2-dihydrovomilenine is never observed); Rauvolfia serpentina [von Schuhmann 2002]

Cofactors:
- NADPH; Rauvolfia serpentina [von Schuhmann 2002, Gao 2006]

Metals and ions:
- most probably a metalloprotein, complete inhibition after preincubation with 1 mM EDTA for 30 min, can be restored with 2 mM Co2+, Ni2+ and Mn2+; Rauvolfia serpentina [von Schuhmann 2002]

Inhibitors (-):
- EDTA (2 mM, 45% inhibition, complete inhibition after preincubation with 1 mM EDTA for 30 min, almost the total activity can be restored with 2 mM Co2+, Ni2+ and Mn2+); Rauvolfia serpentina [von Schuhmann 2002]
- p-hydroxymercuribenzoate (0.2 mM, complete inhibition); Rauvolfia serpentina [von Schuhmann 2002]

Specific activity:
- 0.0031 µmol/min/mg; Rauvolfia serpentina [von Schuhmann 2002]

Source tissue:
- cell suspension culture; Rauvolfia serpentina [von Schuhmann 2002]

Subunits:
- monomer (1 * 43000, SDS-PAGE); Rauvolfia serpentina [von Schuhmann 2002]

Molecular weight:
- 43000 Da (determined by SDS-PAGE); Rauvolfia serpentina [Gao 2006]
- 43000 Da (gel filtration); Rauvolfia serpentina [von Schuhmann 2002]

pH optimum:
- 6 (in phosphate buffer, 50% activity at pH 5.2 and pH 6.8 respectively); Rauvolfia serpentina [von Schuhmann 2002]
- 6.5 (in phosphate/citric acid buffer); Rauvolfia serpentina [von Schuhmann 2002]

pH range:
- 5.2-6.8; Rauvolfia serpentina [von Schuhmann 2002]

Temperature optimum:
- 30 °C (50% activity at 45°C); Rauvolfia serpentina [von Schuhmann 2002]

Purification:
- ammonium sulfate, Source 30Q, Source 15Phe, 2',5'-ADP-Sepharose; Rauvolfia serpentina [von Schuhmann 2002]
- enzyme extract is obtained by crushing the cells, followed by filtration, centrifugation and ammonium precipitation; Rauvolfia serpentina [Gao 2006]

Enzyme: EC 1.5.1.32: vomilenine reductase.
Class: Oxidoreductases > Acting on the CH-NH group of donors > With NAD+ or NADP+ as acceptor
Synonyms: vomilenine reductase
KEGG pathways: Biosynthesis of secondary metabolites; Indole alkaloid biosynthesis
MetaCyc pathways: ajmaline and sarpagine biosynthesis
Protein:
- Rauvolfia serpentina [von Schuhmann 2002, Gao 2006]
Names used:
- vomilenine reductase; Rauvolfia serpentina [Gao 2006]

References:
[von Schuhmann 2002] von Schuhmann, G.; Gao, S.; Stöckigt, J. Vomilenine reductase - a novel enzyme catalyzing a crucial step in the biosynthesis of the therapeutically applied antiarrhythmic alkaloid ojmaline (2002), Bioorg. Med. Chem., 10, 1913-1928.
[Gao 2006] Gao, S.; von Schumann, G.; Stoeckigt, J. Biosynthesis of monoterpenoid indole alkaloid ajmaline catalyzed by novel reductases (2006), Chem. Res. Chin. Univ., 22, 267-269.